Adenosylcobalamin biosynthesis in Kyrpidia tusciae (strain DSM 2912 / NBRC 15312 / T2) (Bacillus tusciae)

Class: Cofactor biosynthesis

Member: Cobalt transport protein CbiM, gene cbiM (Btus_0236), UniProt D5WSC8
  Location: Cell membrane; Multi-pass membrane protein
  Function: Part of the energy-coupling factor (ECF) transporter complex CbiMNOQ involved in cobalt import.
  Evidence for the pathway: by sequence model
